Myo3b (MGI:MGI:2448580)
Organism: Mus musculus
Type: Gene Ontology causal activity model

Annotated activities:
- Myo3b has microfilament motor activity [direct assay: PMID 22264607]
- Myo3b acts causally upstream of or within protein autophosphorylation [direct assay: PMID 21895655]
- Myo3b acts causally upstream of or within peptidyl-threonine phosphorylation [direct assay: PMID 21895655]
- Myo3b acts causally upstream of or within positive regulation of filopodium assembly [physical interaction: PMID 22264607]
- Myo3b acts causally upstream of or within peptidyl-serine phosphorylation [direct assay: PMID 21895655]
- Myo3b has protein binding; input Espn [physical interaction: PMID 22264607]
- Myo3b has protein serine/threonine kinase activity [direct assay: PMID 21895655]
Other statements:
- Myo3b (located in filopodium tip) [physical interaction: PMID 22264607]
- Myo3b (located in photoreceptor inner segment) [direct assay: PMID 19332056]
- Myo3b (located in photoreceptor outer segment (part of retina layer)) [direct assay: PMID 19332056]
- Myo3b (located in stereocilium tip (part of cochlear inner hair cell)) [direct assay: PMID 22264607]
- Myo3b (located in stereocilium tip (part of vestibular hair cell)) [direct assay: PMID 22264607]